Ortholog: SH3 and cysteine-rich domain-containing protein 3
KEGG ortholog K23713
Symbol: STAC3

## Diseases
- Congenital myopathy (H01810)
- Native American myopathy (H02084)

## Functional classification
- KEGG Orthology (KO) > Brite Hierarchies > Protein families: signaling and cellular processes > Domain-containing proteins not elsewhere classified
- Domain-containing proteins not elsewhere classified > Src homology (SH) domain-containing proteins > Other SH2 and SH3-containing proteins

## Genes in model organisms
- Homo sapiens (human): STAC3
- Mus musculus (house mouse): Stac3
- Rattus norvegicus (rat): Stac3
- Danio rerio (zebrafish): stac3

## Cross-references
- TC: 8.A.34.1

## References
- Horstick EJ et al. Stac3 is a component of the excitation-contraction coupling machinery and mutated in Native American myopathy. Nat Commun 4:1952 (2013) PMID:23736855
